Drug: Plozalizumab (USAN/INN)
KEGG drug D10972

[Properties]
  Type: Peptide Monoclonal antibody
  Sequence: (Heavy chain) EVQLVESGGG LVKPGGSLRL SCAASGFTFS AYAMNWVRQA PGKGLEWVGR IRTKNNNYAT YYADSVKDRF TISRDDSKNT LYLQMNSLKT EDTAVYYCTT FYGNGVWGQG TLVTVSSAST KGPSVFPLAP SSKSTSGGTA ALGCLVKDYF PEPVTVSWNS GALTSGVHTF PAVLQSSGLY SLSSVVTVPS SSLGTQTYIC NVNHKPSNTK VDKKVEPKSC DKTHTCPPCP APELAGAPSV FLFPPKPKDT LMISRTPEVT CVVVDVSHED PEVKFNWYVD GVEVHNAKTK PREEQYNSTY RVVSVLTVLH QDWLNGKEYK CKVSNKALPA PIEKTISKAK GQPREPQVYT LPPSRDELTK NQVSLTCLVK GFYPSDIAVE WESNGQPENN YKTTPPVLDS DGSFFLYSKL TVDKSRWQQG NVFSCSVMHE ALHNHYTQKS LSLSPGK (Light chain) DVVMTQSPLS LPVTLGQPAS ISCKSSQSLL DSDGKTFLNW FQQRPGQSPR RLIYLVSKLD SGVPDRFSGS GSGTDFTLKI SRVEAEDVGV YYCWQGTHFP YTFGQGTRLE IKRTVAAPSV FIFPPSDEQL KSGTASVVCL LNNFYPREAK VQWKVDNALQ SGNSQESVTE QDSKDSTYSL SSTLTLSKAD YEKHKVYACE VTHQGLSSPV TKSFNRGEC (Disulfide bridge: H22-H98, H144-H200, H220-L219, H226-H'226, H229-H'229, H261-H321, H367-H425, H'22-H'98, H'144-H'200, H'220-L'219, H'261-H'321, H'367-H'425, L23-L93, L139-L199, L'23-L'93, L'139-L'199)

[Efficacy]
  Anti-inflammatory, Antineoplastic, C-C chemokine receptor (CCR) antagonist

[Targets]
  CCR2 (CD192)

[Pathways of the targets]
  Cytokine-cytokine receptor interaction (hsa04060)
  Chemokine signaling pathway (hsa04062)

[Classification]
  Target-based classification of drugs > Cytokines and receptors > Cytokine receptors > Chemokine receptors > CCR2 (CD192)

[Comment]
  Treatment of diabetic nephropathy and arteriovenous graft patency

[Cross-references]
  CAS: 1610761-46-0
  PubChem: 350078330
